ldb2a (ZFIN:ZDB-GENE-990415-136)
Organism: Danio rerio
Type: Gene Ontology causal activity model

Annotated activities:
- ldb2a has chromatin binding [PMID 25665164]
- ldb2a acts causally upstream of or within sprouting angiogenesis [PMID 28946938]
- ldb2a acts causally upstream of or within negative regulation of BMP signaling pathway [PMID 25665164]
- ldb2a acts causally upstream of or within negative regulation of nodal signaling pathway [PMID 25665164]